Compound: (Z)-2-Methylpropanal oxime
KEGG compound C20315

Properties:
Formula: C4H9NO
Exact mass: 87.0684
Mol weight: 87.12

Reactions:
(E)-2-Methylpropanal oxime <=> (Z)-2-Methylpropanal oxime (R10034, EC 1.14.14.41)
(Z)-2-Methylpropanal oxime + NADPH + H+ + Oxygen <=> Acetone cyanohydrin + NADP+ + 2 H2O (R10038)
(Z)-2-Methylpropanal oxime <=> Isobutyronitrile + H2O (R11641, EC 1.14.14.41)

Pathways:
Cyanoamino acid metabolism (map00460)
Metabolic pathways (map01100)
Biosynthesis of secondary metabolites (map01110)

Cross-references:
PubChem: 163312053
